EC 3.2.1.32: endo-1,3-beta-xylanase

Reaction catalysed:
- Random hydrolysis of (1->3)-beta-D-glycosidic linkages in (1->3)-beta-D-xylans
Other names: endo-1,3-beta-xylosidase; xylanase; xylan endo-1,3-beta-xylosidase
Comments:
- This enzyme is found mostly in marine bacteria, which break down the beta(1,3)-xylan found in the cell wall of some green and red algae.
- The enzyme produces mainly xylobiose, xylotriose and xylotetraose.
Class: Hydrolases (EC 3.-.-.-) > Glycosylases (EC 3.2.-.-) > Glycosidases, i.e. enzymes hydrolyzing O- and S-glycosyl compounds (EC 3.2.1.-)

Swiss-Prot proteins (3 in 2 organisms):
- Alcaligenes sp: txyA (Q8RS40)
- Vibrio sp: xyl4 (D5MP61), txyA (Q9LCB9)
